Curated chemical-gene interactions, Comparative Toxicogenomics Database (part 6 of 37)
Organism: Rattus norvegicus

- RT1-Db1, RT1-N3, RT1-S3, Rwdd2b, S1pr1, Sall1, Sapcd2, Scarb2, Scly, Scrn3, Sec24a, Sectm1a, Seh1l, Sema3d, Sema4d, Selenow, Serpina3m, Serpina4, Serpina7, Sertad3, Sfmbt2, Sgca, Sgf29, Sgk3, Sgo1, Sh3bgr, Sh3bgrl, Sh3bgrl2, Shcbp1, Shf, Shoc2, Siva1, Ska3, Slbp, Slc10a7, Slc13a4, Slc16a13, Slc16a4, Slc17a2, Slc17a4, Slc1a4, Slc22a1, Slc22a7, Slc23a3, Slc25a23, Slc25a37, Slc25a45, Slc28a2, Slc38a5, Slc39a10, Slc39a5, Slc41a2, Slc41a3, Slc4a1, Slc6a13, Slc7a1, Slco1a4, Slpi-ps1, Smc2, Smc4, Smc6, Smg9, Smlr1, Snca, Snrnp40, Soat2, Socs4, Sorbs1, Sorbs2, Spata2L, Spc24, Spart, Sphk1, Spi1, Spint1, Spopl, Spp2, Spred1, Sprr3, Spsb4, Sptb, Spty2d1, Srd5a1, Srpx, Stat1, Stat5b, Stil, Stmp1, Sult1c2a, Sult1c2al1, Sult2a2, Suz12, Sybu, Sycn, Syt12, Tab3, Tacc3, Tal1, Taok1, Tarbp2, Tat, Tbc1d12, Tbc1d31, Tbc1d8b, Tbx3, Elob, Tfdp2, Thbd, Thbs1, Thbs2, Thbs4, Thop1, Ticrr, Timmdc1, Tinagl1, Tiparp, Tkfc, Tmcc3, Tmed1, Tmem167a, Tmem178a, Tmem200b, Tmem208, Tmem82, Tmem86b, Tmf1, Tmie, Tmprss3, Tmprss6, Tmtc4, Tnmd, Tnpo1, Tomm5-ps1, Tomm70, Top1-ps1, Tpgs2, Tradd, Traf2, Trim10, Trim59, Trpm2, Tspan33, Tspan8, Eipr1, Skic3, Ttyh2, Tuba1a, Tubb2a, Tubb4b, Ube2t (PMID 32145629)
- Uggt1, Ugt2b34, Ugt2b34l1, Ulk2, Umps, Unc5b, Uqcrq, Urod, Uros, Slc22a30, Vax2, Vill, Vipr1, Vopp1, Vwa5al1, Wapl, Washc5, Wdr7, Wdr76, Wfdc1, Wnt2, Wrn, Wwc1, Xkr9, Xpnpep3, Yars1, Yif1b, Yod1, Zbtb18, Zbtb4, Zcchc12, Zdhhc15, Zdhhc17, Zfhx2, Zfp189, Zfp664, Zfp69, Zfp770, ZFP872 (PMID 32145629)
- Abcc5, Abhd16a, Abl2, Acad9, Acap3, Accsl, Acer1, Acot6, Acr, Actr8, Adam30, Adamts3, Ago4, Alb, Aldob, Alg13, Amn1, Ankrd11, Ankrd34a, Ankrd44, Ap4b1, Ap5b1, Apoh, Apom, Arfgap1, Arhgap39, Arhgdib, Arhgef2, Arhgef39, Arid5b, Armc3, Armc9, Arnt2, Arsg, Asap1, Asb5, Asmt, Asphd2, Atn1, Atp10d, Atp6v0a4, Atp6v1b1, Auts2, B3galnt2, B3galt4, B3galt5, B3gat1, Qtgal, B4galnt4, Bag2, Bank1, Bbox1, Bcat1, Bcl2l1, Bend6, Best1, Bhlhe23, Bhmt2, Bin3, Bloc1s4, Bmper, Bpifb1, Bptf, Btbd6, C14h5orf52, C17h6orf52, C19h1orf198, C4a, C7h19orf25, Ca12, Ca8, Cabp7, Cacna2d3, Cacng4, Cacng6, Camkv, Camsap3, Capn15, Card19, Card9, Carmil3, Cc2d1b, Ccdc117, Ccdc32, Ccdc6, Ccl3, Ccn6, Ccne2, Ccnl2, Ccp110, Cd72, Cdk6, Celf5, Cep295nl, Cfap161, Cfap276, Cfap410, Champ1, Chrna1, Chrna7, Cideb, Cipc, Cish, Cldn10, Cldn23, Cldn9, Cmtm8, Cnga4, Cnih3, Cnnm2, Col25a1, Commd4, Coro6, Cpne1, Crb2, Crlf1, Crym, Ctbp2, Ctnnd2, Ctrl, Ctxn1, Cuedc1, Cux1, Cwf19l1, Cxxc1, Cyp2s1, Cys1, Dab2ip, Dach1, Dazl, Dcbld1, Dclk2, Dclre1c, Dctn4, Ddb2, Ddx1, Ddx49, Ddx51, Ddx59, Dedd2, Dennd6b, Dgcr6, Dhps, Dhrs7b, Dhx16, Dhx33, Dlg3, Dmac2, Dnaaf1, Dnaaf2 (PMID 34947998)
- Dnajb7, Dnajc14, Doc2g, Dok4, Dpf3, Dppa3, Drc1, Dst, Dtna, Dtx3, Dxo, Ebf1, Ece2, Efcab3, Efna3, Eif2b1, Eif4a3, Eipr1, Elf2, Elovl4, Elp6, Emc10, Emc9, Emid1, Eno4, Enpp5, Epop, Erlin1, Ermn, Exd1, Exoc8, Exosc10, Fabp12, Faim2, Fam131c, Fam222b, Fam53b, Fdxr, Fgf13, Fgf5, Flrt1, Foxm1, Foxo1, Foxo6, Foxs1, Frs2, Fscn2, Fto, Fubp3, Fzd9, Gabbr1, Gad2, Galnt4, Gapdhs, Gatd3a, Gba1, Gcgr, Gcm2, Gdf1, Ggt7, Giot1, Glis3, Gmcl1, Gmip, Gna11, Gnal, Gng7, Golga7b, Gpalpp1, Gpat3, Gpatch3, Gpc5, Gpr139, Gpr161, Gpr176, Grap, Grik1, Grpr, Qtman, Gtpbp6, Gucy2c, Gys2, H2bc1, Hacd4, Has2, Havcr1, Hbegf, Hcn4, Hcrtr1, Hdgf, Heatr1, Hist1h2af, Hnf1a, Homer3, Hps1, Hpse2, Hrh3, Hs3st2, Hsh2d, Hyal2, Hykk, Iba57, Ica1, Ift70b, Ikzf1, Il11, Il1rn, Inca1, Ipcef1, Drc11l, Iqcb1, Drc9, Ireb2, Irf4, Irf6, Itgb6, Jph3, Kcng1, Kcng4, Kcnh4, Kcnk2, Kcnk3, Kcns1, Kctd1, Kdm4b, Kdm4c, Khsrp, Kif28, Kirrel3, Klc1, Klhl23, Klhl29, Krt23, Lamp5, Larp6, Lat, Lep, Lgi1, Lgsn, Lilra5, Lmntd1, Lmntd2, Lpar2, Lrch3, Lrguk, Lrr1, Lrrc46, Lrrc66, Lrrc8a, Lrrc8d (PMID 34947998)
- Lrrn1, Lsg1, Lta, Ltk, Lypd5, Lzic, Maco1, Mael, Maged1, Mapk15, Mapk4, Mapk8ip1, Mapk8ip2, Mapkapk2, Marchf11, Masp1, Matn3, Matn4, Mau2, Max, Mb21d2, Mbnl3, Mc4r, Mcat, Mccc2, Mcm4, Mcpt1, Mei1, Mesp2, Mettl13, Mettl24, Mgrn1, Mief1, Milr1, Minar2, Mknk2, Morc1, Mpp7, Mrps22, Msantd1, Msi1, Mtch1, Mtif3, Mtmr1, Mtmr10, Mtnr1a, Mzf1, Nacc1, Nagpa, Nanos2, Nars1, Nat8l, Natd1, Nckap5l, Ncs1, Ndufab1, Ndufaf4, Nectin3, Neto1, Neurl4, Nf2, Nhlh1, Nhlrc3, Nkx2-2, Nkx2-3, Nop9, Nopchap1, Npas1, Npas3, Npbwr1, Nr2e1, Nrk, Nsmf, Nsun4, Nsun6, Ntmt1, Nudt11, Oas1k, Odad3, Odf2, Ogt, Olfm2, Or10al5b, Or11g27, Or14j3b, Or4a66b, Or5a3, Or5as1, Os9, Oscp1, Otud3, P2ry1, Pacrg, Pah, Pcdh15, Pcdha6, Pcdhb6, Pcdhgc3, Pcsk2, Pdcd7, Pde4b, Pde7b, Pdik1l, Pef1, Pex13, Pgr15l, Phactr3, Phf19, Pigb, Pigx, Piwil4, Pkmyt1, Pkn1, Pkp1, Pla2g4b, Plekhn1, Plin5, Pm20d2, Pmch, Pmp2, Pnldc1, Pnma1, Pnpla1, Pnpla2, Polr1e, Polr2e, Pomt2, Pou3f1, Pou3f3, Ppif, Ppm1j, Ppp1r1b, Ppp1r3a, Ppp1r9b, Ppp2r1b, Ppp6r2, Prkar1b, Prkcz, Prkrip1, Proser1, Prrg2, Prrt4, Prss36, Prss53, Prss55, Ptms, Ptov1, Ptpn11, Ptpn5, Pym1 (PMID 34947998)
- Pyy, Qpctl, Rab23, Rab27b, Rab33b, Rabif, Rag1, Ralgds, Ralgps2, Raly, Rap2b, Rapgef6, Rbbp5, Rbbp6, Rbfox3, Rbm24, Rell2, Relt, Rem1, Rem2, Retreg2, Rexo5, Rfng, Rgs8, Riiad1, Rimklb, Riox1, Rlim, Rmnd1, Rnf113a1, Rnf126, Rnf166, Rnf215, Rnf24, Ror2, Rptor, Rrp12, Rrp1b, Rspo3, Rtbdn, Rtl8a, Rtn2, Rtn4rl2, Rufy3, Rundc3b, Rxfp1, Rxrg, S100a8, Satl1, Scp2d1, Scrt2, Scube3, Scx, Sdhaf1, Sdsl, Selenom, Selenov, Sema4g, Sema6c, Sertad4, Sez6l2, Sf3a1, Sfxn2, Sgpp2, Sh3gl1, Shd, Siglec15, Sik1, Slamf8, Slc15a4, Slc16a5, Slc22a12, Slc22a15, Slc23a1, Slc23a4, Slc26a3, Slc2a8, Slc30a2, Slc35a4, Slc43a2, Slc44a5, Slc7a13, Slc7a14, Slc9a5, Slx9, Smad7, Smap2, Smarcad1, Smg6, Sms, Smyd5, Sncaip, Snrpa, Snx22, Sox8, Sox9, Sp2, Spaca6, Spag4, Spata20, Spata25, Spdya, Sphk2, Spout1, Sptssb, Srm, St18, St6galnac5, Stap1, Stat4, Stim2, Stk10, Stk35, Supt7l, Swi5, Synb, Syndig1, Syndig1l, Syt11, Syt16, Syt5, Tacc2, Tacr2, Tars3, Tas1r1, Tas2r108, Tbx6, Tcap, Tcea1, Tectb, Tepsin, Tert, Tex10, Tfr2, Tgfbr1, Tm2d1, Tmbim7, Tmem145, Tmem268, Cdc50b, Tmem45b, Tmem59l, Tmem70, Tnfrsf11a, Tnfrsf21, Tnfrsf4, Tnni3k, Tnxa-ps1, Tp53bp1, Tprn (PMID 34947998)
- Tpsg1, Trak1, Trappc2b, Trim14, Trim27, Trmo, Trmt1, Trmt44, Trpc4, Trpc4ap, Tspan11, Tspan9, Tssk3, Tst, Ttbk1, Ttll3, Tuba1c, Tyr, Ubald1, Ube2o, Uck1, Usp39, Usp6nl, Usp7, Vash1, Vip, Vmac, Vom2r34, Vps72, Wasf1, Wfdc2, Wfdc6a, Wipf2, Wipi2, Wiz, Wrap73, Wscd1, Wwp2, Xndc1n, Xpc, Zbtb3, Zbtb48, Zbtb9, Zc2hc1c, Zcchc14, Zdhhc4, Zfp13, Zfp18, Zfp319, Zfp346, Zfp354c, Zfp362, Zfp398, Zfp410, Zfp414, Zfp422, Zfp423, Zfp444, Zfp496, Zfp513, Zfp622, Zfp653, Zfp667, Zfp692, Zfp697, Zfp7, ZFP773, Zfp787, Zfpm2, Zmat4, Zmynd12, Zscan25 (PMID 34947998)
- 3830403N18Rikl, A630001G21Rikl, Aadacl4fm3, Aard, Aasdh, Abra, Acnat1, Acsm2, Actrt3, Acvr2a, Adamts18, Adamts5, Adamts6, Adcy10, Adcy8, Adprhl1, Adss1, Adtrp, Agfg2, Agr3, Ak5, Akap14, Aldh8a1, Amt, Angptl2, Ank3, Ankrd13d, Aplnr, Arap2, Arhgap36, Arhgef33, Armcx2, Asb12, Asb4, Ascc3, Ascl2, Atf7ip2, Atg16l1, Atp10b, Atp2b2, Atxn7, Avpr2, B3gnt5, B3gnt6, B3gnt8, Bean1, Bin2a, Boc, Bsx, Btn1a1, Bud23, C13h1orf53, C2h4orf17, C3ar1, Cachd1, Cacnb4, Cage1, Calb1, Card14, Cask, Casq2, Catsper4, Cbln2, Ccdc116, Ccdc138, Ccdc157, Ccdc158, Ccdc17, Ccdc18, Ccdc30, Ccz1, Cd2, Cd200r1l, Cd300le, Cd3g, Cdc42bpg, Cdk11b, Cdsn, Cfap53, Cfc1, Chadl, Chmp2b, Chmp4c, Chrne, Chsy3, Cib2, Clasp1, Cldn6, Clec4e, Clec9a, Cmtm5, Cngb3, Cnot10, Cnot11, Cntn6, Cntnap4, Cntnap5a, Col8a1, mt-Co2, Cox7c, Crip2l2, Cript, Crisp1, Csnk1g3, Cst2l, Csta, Ctxn3, Cutal, Cxcr1, Cyb5r2, Cyp3a2, Cyp4f6, Defa31, DEFB12, Defb38, Dgkz, Dnah9, Dnajc19, Dnajc8, Dnd1, Doc2b, Dpy19l2, Dse, Dydc1, Dynlt2b-ps1, Dzip1-ps1, Efhc2, Efl1, Egfl6, Eid3, EIF4G, Eif4g2, Elfn1, Emcn, Emg1, Eno1-ps20, Entpd1, Eomes, Ep400, Epb41l4a, Ephb3, Epm2a, Eras, Ercc4l1, Esco1, Evx1, Evx2, Exoc6b, Eya4, Fads2b (PMID 41034487)
- Fam124b, Fam180a, Fam199x, Fam241b, Fam25a, Fam3d, Farp2, Fbxl17, Fbxo34, Fbxo43, Fbxo45, Fbxw8, Fcar, Fcer2, Fcgr3a, Flvcr1, Fmn1, Fmnl1, Folr2, Foxb1, Foxn1, Fpr3, Frem1, Ftmt, Fzd1, G6pc1, Gabra2, Galnt6, Gkap1, Glipr1, Glp1r, Gnb3, Gng3, Gng4, Gpr137c, Gpr18, Gpr6, Gpr65, Gria4, Grm2, Gsta3l1, Gtf2a1, Gtf2f2, Guca2b, Gucy2f, Gucy2g, Gvinp1, Gzmb, Gzmf, Hepacam, Hhat, Hmgb1l1, Hmgb4l7, Hormad2, Hoxc10, Hoxd4, Hpgds, Hs3st6, Ift25, Ifit1, Ifnlr1, Ift43, Ift46, Igf2r, Il2, Impdh1, Iqank1, Irak3, Irs3, Ism2, Itga3, Itgb1bp2, Itk, Itpk1, Jaml, Katnal1, Kcna10, Kcnh8, Kcnn1, Kctd2, Khdc1, Kif5a, Klhl17, Klkb1, Klra5, Klrg2, Kmo, Kpna4, Krt31, Krt33b, Krtap13-2, Krtap4-3, L3mbtl3, Large1, Lcorl, Lilrb4, Lipogenin, Lpcat2b, Lrch2, Lrp2, Lrrc23, Lrrc43, Lrrc75a, Ltb, Lurap1, Luzp2, Ly49i7, Ly49s6, Ly49s7, Ly49si1, Ly49si2, Ly6g5c, Lypd10, Lyzl4, Malt1, Manea, Map2k6, Map3k4, Marchf1, Mark4, Matn2, Mctp1, Mfng, Mfsd13b, Mgat5b, Mia2, Riox2, Mip, Mir1249, Mir1912, Mir1949, Mir19b2, Mir202, Mir25, Mir296, Mir300, Mir3084c, Mir30c1, Mir33, Mir338, Mir341, Mir3552, Mir3555, Mir3573, Mir3583, Mir3590, Mir3592, Mir378, Mir501, Mir628 (PMID 41034487)
- Mir743a, Mir802, Mir873, Mirlet7f-1, Mmp12, Mms22l, Mpzl3, Mro, Ms4a18, Mslnl, Mtcl1, Mycn, Myo1g, Myo6, Mysm1, Nap1l1, Nav2, Ncapd2, Ncoa5, Negr1, Nell1, Ngfr, Nherf4, Nlrc3, Nlrp9, Nr1h3, Nsun3, Ntn4, Nudt7, Nxpe5, Oas1f, Oasl2, Obscn, Odf1, Olr1049, Olr1271, Olr1471, Olr990, Or10ac1, Or10c1, Or10n1, Or13d1, Or14a257, Or14a258, Or1e32, Or1j8b, Or2ad1, Or2t48d, Or4a66c, Or4c15, Or4c35, Or4d6, Or4e2, Or4f14d, Or4f53, Or4g17, Or4p20b, Or51af1, Or5ac25, Or5aq1d, Or5b100, Or5b12, Or5d47, Or5m13, Or5m9, Or5p73, Or6c212, Or6k6, Or7e169, Or8c10b, Or8g18c, Or8s2, Or8u9, Osbpl7, Otor, P2ry10b, P4htm, Papln, Pax3, Pax4, Pcsk1, Pdcd1, Pdcd1lg2, Pdcd6ip, Pde6a, Pdzrn3, Phldb2, Phox2b, Pibf1, Piezo2, Pilrb2l3, Pla2g2a, Plch1, Plekha1, Plpp4, Plxdc2, Polr1g, Polr3c, Pou5f2, Ppcdc, Ppm1e, Ppp3ca, Ppp4r4, Prap1, Prdm11, Prdm5, Prelid2, Prkcb, Prb3, Prrc2b, Prss12, Prss37, Prss39, Prune2, Psca, Ptgs1, Ptp4a2l1, Ptprz1, Qtrt2, Rab2b, Rabgap1, Raet1ll1, Rassf9, Rbm31y, Rbm46, Rell1, Retnla, RGD1306474, RGD1563302, Rgmb, Rgsl1, Rhoal1, Rnf128, Rnf157, Rpl10, Rpl10l3, Rpl10-ps13, Rpl17-ps17, Rpl23al3, Rps19bp1, Rps20-ps10, Rps27a-ps12, Rps4x-ps13, Rspo1, RT1-T18, Rufy2, Ryr1, S100z, Satb1, Scn7a (PMID 41034487)
- Scpep1, Scrt1, Sec14l1, Sel1l3, Sema3e, Sema6d, Sfr1, Sh2d1a, Sh3bgrl4, Shank2, Shisal1, Shld2, Siglecf, Siglech, Sim2, Skint10, Slc10a5, Slc13a3, Slc13a5, Slc22a23, Slc24a3, Slc2a2, Slc4a9, Slc5a7, Slco2a1, Slfn1, Slfn4, Slitrk5, Slpi-ps2, Smarca2, Smim24, Smokwl3, Smptb, Smyd1, Snx21, Sorcs2, Sorcs3, Sox10, Spats2l, Spdye4, Spred3, Srsf3, Sst, St6galnac2, Stam2, Stard13, Steap2, Stfa2l1, Stk39, Stt3b, Stx16, Suds3, Sugp2, Sumo2, Sycp1, Synm, Taar8c, Taf1d, Tafa2, Tafa3, Tagap, Tas2r114, Tas2r120, Tbx15, Tcp1-ps1, Tdrd12, Tead2, Tecrl, Tenm1, Tesl2, Tex2, Tex47, Tfap2c, Thrap3, Ticam2, Tigar-ps1, Timm23, Tle1, Tm9sf2, Tmco5a, Tmed11, Tmeff2, Tmem107, Tmem207, Tmem218, Lyset, Tnfsf13b, Toporsl, Trappc2l, Trat1, TRAV2, TRBV13-2, Treml4, Trim54, Trim66, Trnp1, Trpc5, Ift56, Ttc38, Ttc6, Tut7, Tyw3, Uba1, Ube2w, Upk3bl1, Usp5, Vat1l, Vgll1, Vom1r28, Vom1r3, Vom2r76, Vsig2, Vstm1, Vti1a, Wasf2, Wdfy4, Wdhd1, Wdr38, Wfdc15b, Wfdc5, Wfs1, Xkr8, Zbtb46, Zfp141, Zfp217, Zfp27, ZFP383, Zfp385c, Zfp397, Zfp644, Zfp709, Zfyve9, Zg16b, Zmat1, Zmym2, Znrf3, Zpld1, Zswim6, Zswim9 (PMID 41034487)
- Abhd2, Ablim1, Abr, Acan, Acvr2b, Adam23, Adarb2, Adcy1, Adcy5, Ago2, Akap11, Amer1, Apc2, Appl1, Arel1, Arfgef3, Ate1, Atp8a1, Atp8a2, Atrnl1, Atxn1, Avl9, Bace1, Bach2, Bend4, Bicd1, Birc6, Bmpr1b, Brinp2, C17h5orf24, Cacna1e, Cadm2, Caln1, Camk2a, Camk4, Cbl, Ccser2, Cdk5r1, Cds2, Chl1, Chrm3, Chrnb2, Chst15, Clcn3, Clcn4, Clic4, Clvs2, Cmtm4, Col19a1, Cpeb2, Cpeb3, Cpeb4, Crk, Csrnp3, Dcbld2, Dgke, Dgkh, Dgki, Disc1, Dlc1, Dlg2, Dnajc18, Dock3, Dock4, Dok6, Dusp8, Dzank1, Eeig2, Egflam, Elfn2, Elp1, Epm2aip1, Eps15, Erbb4, Extl3, Fat3, Fbf1, Fbxo41, Flrt2, Fnip2, Frmpd4, Frrs1l, Fsd1l, Fstl5, Fut9, Fyttd1, Fzd3, G3bp2, Gabrb1, Gabrb2, Gabrb3, Gabrg1, Gabrg2, Gas7, Gfod1, Gmfb, Gnaq, Gpr17, Gpr26, Gprin2, Gprin3, Grik3, Grm3, Grm5, Grm7, Gucy1a2, Has3, Hcfc1, Hecw1, Hecw2, Hif1an, Hmbox1, Htr1b, Ids, Igsf9b, Itga4, Itgav, Itgb8, Itpkb, Jcad, Kbtbd11, Kcnj4, Kcnq2, Kcnq3, Kctd12, Kiaa1549, Kif1a, Klf12, Klf8, Klhl11, Klhl24, Kras, Ksr2, Lamc1, Lgr4, Lhfpl4, Lin7c, Lmbrd2, Lnp1, Lonrf2, Lpgat1, Lrp1, Lrrc58, Lrrc8b, Lyst, Man1a2, Map3k9, Marchf6, Mdga1, Mef2a (PMID 29097150)
- Megf9, Mfap3, Mfhas1, Mgat3, Mgat5, Mib1, Mtcl2, Mtpn, Myo5a, N4bp2, Nav1, Ncam2, Ncan, Ndrg3, Neto2, Neurl1b, Nf1, Nipa1, Nlgn3, Nr2c2, Nrxn1, Nsd1, Ntn3, Nup214, Oprl1, Pak3, Pamr1, Panx1, Pappa2, Paqr8, Pbx1, Pcdh10, Pcdh11x, Pcdh19, Pcdh7, Pcdha2, Pcdha4, Pde10a, Pdpr, Plcxd2, Plcxd3, Plekhm3, Plxna4, Pnma2, Postn, Ppm1h, Ppm1l, Ppp1r9a, Prkacb, Prkar2a, Prkca, Prmt8, Psd3, Psen1, Ptbp3, Purb, Rab11fip2, Rab30, Rab3c, Ralgapb, Rap1gap2, Rap2a, Rbfox2, Rcan3, Rgs17, Rmnd5a, Rnf152, Rnf214, Ro60, Rtl6, Samd12, Satb2, Scn8a, Selenoi, Selenot, Sema3a, Sesn3, Sgip1, Sh3pxd2a, Sh3pxd2b, Shc3, Skil, Slc15a2, Slc16a7, Slc1a2, Slc30a7, Slc35e2b, Slc36a4, Slc38a1, Slc6a17, Slc8a1, Slc9a7, Slitrk1, Smcr8, Snrk, Sox6, Spock2, Srgap1, Ss18l1, St6gal2, St8sia3, Stox2, Sv2c, Syt2, Tanc2, Tbc1d24, Tcp11l1, Tenm4, Tlcd4, Tmed8, Tmem170b, Tmem178b, Tmem181, Tmem245, Tmod2, Tnks, Tns1, Trim44, Trpm4, Trps1, Tspyl5, Ttbk2, Tug1, Tulp4, Tyms, Ube2j1, Ube3c, Uhmk1l1, Uprt, Vwf, Wdfy3, Wnk3, Xiap, Xkr4, Xpr1, Xrn1, Zbtb41, Zdhhc21, Zfp445, Zfp597, Zfp704, LOC102546572, Zim1, Zmat3, Zyg11b (PMID 29097150)
- Abhd17b, Ackr3, Acsl4, Aif1l, Aldh6a1, Alg6, Amotl2, Arb2a, Arl13b, Arl6ip6, Aspn, Atg4c, B4galt6, Bhlhe22, Bivm, C1qtnf3, Calcrl, Ccl21, Ccnc, Ccni, Ccr1l1, Cd44, Cdc42, Cert1, Cfap300, Chodl, Clec4a3, Cma1, Cnot6l, Cpa3, Creb5, Cxcl13, Cyp2j4, Cyp4v3, Cyyr1, Dazap2, Dcn, Ddx3x, Dkk2, Dock11, Dpy19l4, Dsel, Efhd1, Eif5a2, Endou, Enpp6, Erlin2, Etv1, Evi2b, F13a1, Fam91a1, Fbxl3, Fmo3, Fmr1, Gabarapl2, Gabpa, Gask1b, Gata6, Gcc2, Gcnt2, Gda, Ggh, Gng11, Grb10, Gulp1, Hbb-b1, Hbb-bs, Hectd2, Hps3, Hycc2, Igsf10, Il15, Irs1, Itgbl1, Itm2a, Kcnab1, Kctd16, Kdm1b, Klhl4, Klhl9, Lhfpl2, Lmbrd1, Lnpk, Lpar4, Lum, Ly49i5, Ly49s5, Mex3b, Mir103a2, Mir186, Mllt10, Mrc1, Ms4a6bl1, Mterf2, Naaa, Nadk2, Nap1l2, Nek7, Npl, Nr2f1, Nr3c1, Orc3, P2ry10, Pabir2, Pdgfc, Pi15, Pigm, Pik3c2a, Pkd2, Pkd2l2, Plscr4, Ppp2r3c, Ppp6c, Prkaa1, Prrg1, Psme4, Rab11a, Rab6a, Rabgap1l, Rap2c, Rapgef5, Rb1cc1, Rbl2, Rcan2, Retreg1, Rfesd, Rfk, RGD1309362, Rimoc1, Rlig1, Rnf103, Rock2, Rragb, Rttn, Selenop, Senp7, Six1, Slc26a7, Slc35f5, Slc40a1, Snx2, Spry1, St8sia6, Steap3, Stx19, Tbl1xr1, Tcf21, Tcf7l2, Thoc2, Tlr10 (PMID 33296240)
- Tlr4, Tlr8, Tmem200c, Tmem252, Tmem35a, Tmem47, Tmem65, Tnfrsf11b, Topors, Trhde, Trpc1, Ttc14, Uba6, Ubl3, Ubqln2, Ubxn2b, Usp31, Usp53, Vnn1, Vps13a, Vps35, Wls, Yae1, Zbtb14, Zbtb20, Zbtb44, Zbtb6, Zc4h2, Zfp275, Zfp280d, Zfp347, Zfp385d, Zfp52, Zfp655, Zfp706, Zkscan8 (PMID 33296240)
- Abca1, Actn3, Adcy7, Ahr, B4galnt1, Bcl2a1, Birc5, Ca2, Cd3d, Cd5, Cd53, Cd6, Cdkn1c, Cldn7, Cnn1, Coro1a, Csn1s1, Ctse, Dctpp1, Eif2ak3, Epcam, Ets1, Evl, Gimap5, Gli1, Gp2, Gpm6b, Grin2d, Hnrnpd, Hsd3b1, Hspb7, Il16, Lalba, Laptm5, Lck, Lgals7, Mia, Myl2, Myom2, Npy, Olah, Omg, Pclaf, Pde4dip, Pfkm, Pgam2, Pnrc1, Ptpn6, Ptprc, Pvalb, Ripk3, Rnase2, Rnf38, Rps6kb2, RT1-Da, S1pr2, Slc22a3, Slpi, Tagln3, Taok2, Tnni2, Tspoap1, Ttn, Tubb5, Ubd, Vcam1, Was (PMID 18180321)
- Ace2, Adamts16, Adamts19, Angptl1, Angptl7, Aox3, Aqp7, Asb15, Bcas1, C1qtnf7, C4b, C9, Calml3, Casr, Cdhr5, Cdon, Ces1d, Ces2g, Chad, Cidec, Cldn11, Clec3b, Cnr1, Cpxm2, Cytl1, Dnah5, Dpyd, Ecrg4, Entpd7, Epb41l1, Faim, Fam151a, Fbn2, Foxd1, Frzb, Fxyd3, Gpbar1, Gpx2, Has1, Htra4, Itih2, Kera, Lgals12, Lsamp, Mc2r, Megf11, Msmp, Myh7, Myom3, Pde6c, Pilrb2l1, Plin1, Prg4, Pzp2, Rnf180, Serpina1, Slc7a10, Smoc1, Sncg, Snord14a, Tbx5, Tgm5, Tnnc1, Tnni1, Vsig4 (PMID 36779543)
- Adgrl1, Aff3, Arhgap33, Arpp21, Atat1, Bcl7a, Ccar2, Cd24, Cnih2, Ctnna2, Drd2, Enc1, Eny2, Ephb1, Foxg1, Fus, Gng2, Gpr88, Hnrnpa0, Hs6st1, Jakmip1, Kansl1, Lhx2, Llph-ps1, Macrod2, Mtss2, Neurod2, Nkain1, Nrg3, Pcif1, Plppr2, Plppr3, Pou6f1, Ptbp2, Rab11b, Rarb, Rbm3, Rimbp2, Septin3, Sf3b1, Ski, Slc25a36, Smarcd1, Ssbp3, Sun2, Tle4, Tmsb10, Tnrc6c, Tubb5, Tubb2b, Ubtd2, Xkr7, Zfp609 (PMID 38750585)
- Acta2, Adgrl2, Ahnak, Ak4, Atp1b3, Cavin3, Ceacam1, Ckb, Col5a1, Crispld2, Cuzd1, Cyp51, Egr1, Eno1, Gadd45a, Gas6, Ghr, Got1, Gsto1, Hsd11b2, Igf1, Il4r, Insig1, Klf4, Ldha, Lpar1, Myh11, Ndrg2, Ntrk2, Nudt4, Pdk1, Pfkp, Pgk1, Pkm, Plod2, Prkce, Prnp, Ptgis, Ptpn1, Rassf2, Sart1, Scgb1c1, Serpinb9, Sgk1, Slc2a1, Sult1e1, Tac3, Tagln, Tpi1, Twist2, Vldlr (PMID 12075121)
- Abcc6, Adamtsl4, Adora1, Apeg3, Arhgef3, Atxn2l, Ccdc142, Ccnd1, Ces2e, Cpa2, Cyp1a1, Ddah1, Ddhd1, Ddx39b, Fam13b, Gbp7, Gfra3, Gnmt, Hba-a3, Hes1, Hjurp, Lig4, Olr35, Pck1, Polg, Ppl, Ppp2r2b, Slc25a27, Slc25a30, Slx4, Sult4a1, Tle2, Tnfrsf25, Tuba4a, Usp2, Zfp385a (PMID 35192832)
- Adamdec1, Arhgef17, Bend7, C1ql1, Cby2, Cldn18, Cnnm1, Col9a3, Cxcr4, Cyp2b15, Id3, Kbtbd7, Klhl21, Me1, Myo16, Nyap2, Or2y13, Or4c103, Or6d13b, Or6f2, Or7g23b, P2rx6, Ppil6, Rapgef4, Rasgef1a, Samt4, Sctr, Slc5a4, Tecpr2, Thrsp, Tnr, Tor1b, Tsga10, Tssk1b (PMID 27178563)
- Ankhd1, Ap5m1, Arhgef6, ARR, Atxn3, Ccnt2, Cep162, Cep295, Cep95, Chuk, Dennd4c, Dna2, Edem1, Igsf6, Ints2, Kdm7a, Lcor, Mdm4, Mir770, Mss51, Nfat5, Opcml, Prp2l1, Prpf39, Rbm5, Rictor, Rskr, Sacs, Scn9a, Slc32a1, Srek1, Thoc1, Trdmt1, Zfp483 (PMID 27571134)
- Adipoq, Alas1, Aldh5a1, Apeh, Apob, Atp5po, Atp6ap1, Cxcl10, Epha8, Ereg, Ghrh, Gzmc, Hspa1a, Ikbkb, Klhl41, Lbp, Lcp2, Mcpt1, Nme7, Oxt, Pfkfb4, Rab14, Rph3a, Rpn2, Slc1a5, Slc22a6, Slco1a1, Slfn3, SMR2, Stk17b (PMID 17010207)
- 4933427D14Rikl, Amer2, Apbb2, Arhgef10, Arhgef26, Brd10, Dact1, Dicer1, Dmwd, Emsy, Ftl1, H1f4, Haghl, Islr2, Lilrb2, Nipbl, Pan3, Pcnx2, Ric1, Rps6kl1, Szt2, Tbc1d1, Tmem74, Trnt1, Ttc41, Zbtb35, Zfp324, Zfp334, Zfp954 (PMID 32528016)
- Aacs, Calm3, Colgalt1, Cox14, Cul2, Dgat2, Fkbp5, Fmo2, Glul, HBA1, Jun, Klhdc3, Mrpl45, Odad4, Pdp2, Pdzd8, Scamp2, Selenow, Slc25a1, Slc2a4, Tsc22d3, Wee1, Zdhhc8 (PMID 24988533)
- Acsm5, Alox5ap, B9d1, Cga, Cpne5, Fcmr, Fgf18, Herc3, Hpx, Itgb2, Kcnh6, Lingo4, Lyve1, Myrfl, Nat8f5, Nrcam, Nxpe1, Parm1, Plekhg6, Pnpla5, Scg3, Tap2, Thy1 (PMID 34973380)
- Ankrd27, Atp2c1, Calb2, Camta1, Cep19, Crtac1, Cyp4f17, Dbnl, Dhx40, Kgd4, Or10u3b, Pcdh20, Rp2, Scgb1d4, Slc30a9, Snapc5, Ssna1, Taf1a, Vom1r2, Zbtb8b (PMID 31129395)
- Apc, C6, Cd1d1, Cfd, Csk, Dhcr7, Ebp, Egf, Fads1, Fen1, Kpnb1, Lss, Mvd, Pi4ka, Pitpna, Sh3kbp1 (PMID 31771501)
- Mir126b, Mir140, Mir15b, Mir193b, Mir1b, Mir221, Mir375, Mir455, Mir676, Mir7b, Mirlet7a1, Mirlet7c-2, Scarna15 (PMID 32701268)
- Amelx, Dgkk, DUXA, Fn1, Hbb-b1, Ociad2, Pacsin1, Prokr2, Slc26a4, Slc44a4, Slc5a8, Upk1b (PMID 27257137)
- Fgfr2, Foxc2, Fzd7, Nodal, Notch1, Pdgfb, Snai3, Vim, Wnt11, Wnt5b (PMID 29323181)
- Abcc9, Ctsc, Egln3, Gja5, Hbe1, Hmgcs2, Kcnj8, Plpp2, Slc16a1 (PMID 15901920)
- Akt1, Atm, Brca1, Ephx1, Gstm1, Kit, Kitlg, Prkdc, Rad50 (PMID 27208089)
- Adcy2, Adrb1, Drd3, Grk2, Nr4a3, Plcb2, Slc6a4, Th (PMID 26141625)
- Cyp2d4, Drd1, Gdnf, Htr1f, Htr3a, Htr7, Slc18a2, Tdo2 (PMID 26186136)
- Acaca, Cebpa, Fasn, Lpl, Pparg, Scd, Srebf1 (PMID 20019905)
- Acot13, Adam11, Cyp11b2, Ddr1, Kcnn2, Myh4, Smad9 (PMID 29552716)
- Foxe1, Nkx2-1, Pax8, Slc5a5, Tg, Tpo, Tshr (PMID 23238275)
- Actc1, Actg2, Cacng1, Neb, Tnnc2, Tpm2 (PMID 24134786)
- Akt2, Atg12, Atg5, Casp8, Map1lc3a, Pik3cg (PMID 27539358)
- Apoc1, Apoc4, Apof, Fdps, Hmgcr, Slc27a1 (PMID 24768697)
- Cyp2e1, Efna2, Pitx1, Ugt2a3, Ulbp1 (PMID 37105472)
- Faah, Gper1, Mapk1, Mapk3, Scn10a (PMID 24189132)
- Gli3, Notch2, Nrg1, Pou2f1, Pou2f2 (PMID 34858468)
- Abcc4, Slc6a9, Slc7a11, Uhmk1 (PMID 26982218)
- Ccna1, Erg, Gstp1, Hal (PMID 35378123)
- Cyp19a1, Ptger2, Ptger4, Ptgs2 (PMID 20096755)
- Col1a1, Col3a1, Tgfb1 (PMID 27025157)
- Dkk1, Gfap, Wif1 (PMID 25381574)
- Dusp18, Nppa, Nppb (PMID 37611474)
- Dynll1, Prim2, Tph2 (PMID 24066056)
- Foxa1, Spp1, Tshb (PMID 31697385)
- Hsd11b1, Hsd17b3, Lhcgr (PMID 29524480)
- Nxph3, Prom2, Rmnd5b (PMID 39933604)
- Bax, Tp53 (PMID 23146694)
- Casp3, Fas (PMID 23554804)
- Casp9, Cycs (PMID 25461564)
- Cfb, Ptgds (PMID 26088557)
- Cpt1a, Ppara (PMID 25112833)
- Ctnnb1, Neurod1 (PMID 37843801)
- Cyp17a1, Star (PMID 18191889)
- Dll4, Hey1 (PMID 29438945)
- Dnmt3a, Dnmt3b (PMID 21827818)
- Eif4ebp1, Tp53 (PMID 27296223)
- Enam, Klk4 (PMID 23764278)
- Esr1, Esr2 (PMID 11108262)
- Esrrb, Kmt2c (PMID 36803626)
- Fshb, Lhb (PMID 25575453)
- Gabra1, Grin1 (PMID 36136478)
- Gad1, Slc6a12 (PMID 37926988)
- Gh1, Prl (PMID 19463694)
- Gnrh1, Inhbb (PMID 28641706)
- Hoxb13, Krt5 (PMID 30387366)
- Il1b, Il6 (PMID 21574817)
- Kmt2a, Mief2 (PMID 33441873)
- Mat1a, Mat2a (PMID 24449424)
- Ovol1, Tnp2 (PMID 27174447)
- Pdgfra, Pdgfrb (PMID 12604637)
- Ace (PMID 38027817)
- Agt (PMID 30677511)
- Amh (PMID 24051130)
- Ar (PMID 17589598)
- Becn1 (PMID 30228064)
- C3 (PMID 10822019)
- Cd36 (PMID 25748669)
- Cdkn1a (PMID 35560535)
- Crh (PMID 24857958)
- Cyp11a1 (PMID 23528252)
- Cyp3a23-3a1 (PMID 10707959)
- Dio2 (PMID 22504913)
- Dnmt1 (PMID 23791455)
- Duox2 (PMID 30352396)
- Emx2 (PMID 21285323)
- Ern1 (PMID 35699857)
- Ezh2 (PMID 25088689)
- Faslg (PMID 19267065)
- Fos (PMID 10706531)
- Fshr (PMID 26658420)
- Gnrhr (PMID 23294617)
- Grin2a (PMID 39617347)
- Grin2b (PMID 30054528)
- Hdac3 (PMID 34838597)
- Hif1a (PMID 28721559)
- HOTAIR (PMID 24533973)
- Hoxb9 (PMID 27182052)
- Hsp90ab1 (PMID 15229138)
- Hspd1 (PMID 37715411)
- Il10 (PMID 27743673)
- Il18 (PMID 28285737)
- INS-1 (PMID 38844119)
- Ins1 (PMID 32339907)
- Kiss1 (PMID 33967032)
- Lcn2 (PMID 15456929)
- Lipe (PMID 35504408)
- Map3k5 (PMID 25461909)
- Mbd2 (PMID 22109888)
- Mecp2 (PMID 23440186)
- Mir122 (PMID 28689058)
- Mmp9 (PMID 27925325)
- Mtor (PMID 36137816)
- Nos1 (PMID 32629208)
- Nr3c2 (PMID 26060449)
- Nrgn (PMID 15498886)
- Oxtr (PMID 23664861)
- Pcna (PMID 25004094)
- Pde4d (PMID 16740699)
- Pgr (PMID 11474214)
- Phb2 (PMID 19577632)
- Pten (PMID 24464975)
- Pttg1 (PMID 27830003)
- Rhoa (PMID 32714078)
- S100g (PMID 12062901)
- Scd (PMID 34165232)
- Scgb2a1 (PMID 25612011)
- Sfrp2 (PMID 25963729)
- Slc16a2 (PMID 30761779)
- Sox2 (PMID 27415467)
- Srd5a3 (PMID 23405234)
- Sstr3 (PMID 16162846)
- Sts (PMID 22285353)
- Tgfb3 (PMID 17052851)
- Timp3 (PMID 34884472)
- Tmprss2 (PMID 29643838)
- Tnf (PMID 22446810)
- Trhr (PMID 37487893)
- Ucp2 (PMID 22946080)
- Ugt2b1 (PMID 29960846)
- Vegfa (PMID 11393178)

The compound affects the expression of mRNA:
- 3830403N18Rikl, A2m, Aagab, Aak1, Aasdh, Aatf, Aatk, Abca17, Abca3, Abca4, Abca6, Abca8a, Abcc1, Abcc5, Abcc9, Abcd3, Abcf2, Abcg3, Abcg3l2, Abhd1, Abhd13, Abhd16a, Abhd17a, Abhd4, Abl1, Abl2, Abr, Abracl, Acaa2, Acaca, Acad10, Acad9, Acap3, Acat2, Acbd7, Accs, Acin1, Aco2, Acod1, Acot13, Acox1, Acp2, Acp6, Acsbg1, Acsf2, Acsl4, Acsl5, Acss1, Acta2, Actg2, Actn1, Acvr1b, Acvr2b, Acy3, Acyp2, Ada, Adad2, Adam10, Adam19, Adam1a, Adam23, Adamts1, Adamts17, Adamts7, Adamts9, Adcy5, Add1, Adgrb2, Adgrf5, Adgrg2, Adgrg7, Adgrl1, Adgrl2, Adgrl3, Adgrv1, Adi1, Adm2, Adora1, Adra1b, Adra1d, Adrb2, Adss2, Adtrp, Aebp1, Aebp2, Afap1l1, Afap1l2, Afdn, Agbl3, Agbl5, Agfg2, Agk, Agl, Agpat3, Agpat4, Agrn, Agxt2, Ahcy, Ahcyl1, Ahcyl2, Ahdc1, Ahnak, Ahnak2, Ahr, Ahrr, Aig1, Aim2, Ak1, Ak3, Ak4, Ak7, Akap1, Akap11, Akap12, Akap13, Akap7, Akap9, Akna, Akr1c19, Akr1c8, Akr1e2, Akr7a2, Akr7a3, Akt1, Alas1, Alas2, Aldh1a7, Aldh1l2, Aldh3a2, Aldh4a1, Aldh7a1, Aldoc, Alg12, Alg14, Alg6, Alkbh8, Aloxe3, Alpk1, Amd1, Amh, Amn, Amotl2, Ampd1, Anapc1, Anapc10, Anapc11, Anapc13, Anapc15, Angpt1, Angpt2 (PMID 25181051)
- Angptl2, Ankh, Ankrd13c, Ankrd16, Ankrd33b, Ankrd48, Ankrd40, Ankrd49, Anks1a, Anks6, Ano1, Ano2, Ano4, Ano6, Anp32a, Anp32b, Anxa1, Anxa3, Anxa8, Aoc2-ps1, Aoc3, Ap1m1, Ap1m2, Ap1s2, Ap2b1, Ap2m1, Ap2s1, Apbb1ip, Apbb2, Apc2, Apcdd1, Api5, Aplf, Apmap, Apobec2, Apoe, Apol11a, Apol3l1, Apold1, Apoo, Appl2, Arap2, Arb2a, Areg, Arel1, Arf2, Arfgap1, Arfgap2, Arfgef1, Arg2, Arhgap1, Arhgap18, Arhgap20, Arhgap23, Arhgap35, Arhgap8, Arhgdib, Arhgdig, Arhgef11, Arhgef17, Arhgef18, Arhgef19, Arhgef3, Arhgef4, Arhgef7, Arid4a, Arid5b, Arih2, Arl4c, Arl6ip5, Arl6ip6, Armc5, Armc8, Armc9, Armcx2, Arnt2, Arpc4, Arrdc4, Arsa, Arsg, Asb13, Asb2, Ascc1, Ascc3, Asgr1, Asic2, Asic4, Asph, Asphd1, Ass1, Astl, Asxl1, Atad2b, Atat1, Ate1, Atf5, Atf6, Atg10, Atg13, Atg16l1, Atg2a, Atg2b, Atg5, Atg9a, Atl1, Atmin, Atn1, Atoh8, Atp10d, Atp12a, Atp13a1, Atp13a3, Atp1b2, Atp2a1, Atp2a2, Atp2b3, Atp2c1, Atp4a, Atp5f1d, Atp5f1e, Atp5mc2, Atp5pd, Atp6v0a4, Atp6v0b, Atp6v1a, Atp7a, mt-Atp8, Atp8b1, Atp8b2, Atp9b, Atpaf1, Atr, Atraid, Atxn1l, Atxn2l, Atxn7l3, Aunip, Aurkaip1, Auts2, Avpi1, B4galt1, B4galt2, B4galt6, B4galt7, Baalc, Baat, Bach2, Bag2, Baiap2, Baiap2l1 (PMID 25181051)
- Bap1, Batf, Batf2, Batf3, Baz1b, Baz2a, Bbof1, Bbs1, Bcat2, Bcl10, Bcl2a1, Bcl2l1, Bcl2l11, Bcl2l13, Bcl6b, Bcl7c, Bclaf1, Bco1, Bcorl1, Bdh2, Bdkrb1, Bend5, Bex3, Bid, Birc6, Bloc1s1, Bloc1s3, Bltp1, Bltp2, Bmal1, Bmp1, Bmp2, Bmp2k, Bmp6, Bod1l1, Borcs8, Bphl, Bpi, Bpifb1, Bpnt1, Bptf, Brca2, Brcc3, Brinp3, Brms1l, Brwd3, Bscl2, Bst1, Bst2, Btaf1, Btbd6, Btbd7, Btd, Btrc, Bud13, C16h10orf53, C10ORF88, C11ORF52, C11ORF65, C11ORF71, C11ORF86, C11ORF91, C11ORF97, C14ORF166B, C14ORF39, C15ORF39, C15ORF40, C16ORF89, C19ORF12, C19ORF53, C1ORF198, C1qbp, C1qtnf1, C1qtnf2, C1qtnf5, C1qtnf6, C1r, C1s, C20h6orf15, C21ORF91, C22ORF39, C2ORF69, C3, C3ORF18, C3ORF33, C3ORF70, C4bpb, C5ORF22, C5ORF34, C6ORF132, C6ORF136, C6ORF141, C7ORF25, C8ORF82, C9orf72, Ca13, Ca2, Ca4, Cables2, Cacna1a, Cacna1b, Cacna1e, Cacna1h, Cacna1i, Cacna2d1, Cacnb1, Cacnb4, Cacng3, Cacul1, Calcoco1, Cald1, Calhm6, Calml4, Camk1d, Camk2d, Camk2n1, Camkk1, Camlg, Camsap2, Camta1, Camta2, Cant1, Cap1, Capn12, Capn15, Capn5, Capn8, Ca14, Card10, Carhsp1, Casc3, Casd1, Caskin1, Casp1, Casp2, Casp3, Casp6, Cast, Castor2, Catip, Catsper2, Catsper3, Catsper4, Catsperg, Cav1, Cav2, Cavin1, Cbarp, Cbfa2t2, Cbr3 (PMID 25181051)
- Cbx6, Cbx8, Cc2d1a, Cc2d2a, Ccar1, Ccdc102a, Vma22, Ccdc125, Ccdc134, Ccdc15, Ccdc150, Ccdc152, Ccdc160, Ccdc166, Ccdc167, Ccdc175, Ccdc43, Ccdc6, Ccdc8, Ccdc80, Ccdc90b, Ccdc91, Ccdc92, Cck, Ccl1, CCL13, Ccl2, Ccl22, Ccl27, Ccl5, Ccn2, Ccnb1ip1, Ccnc, Ccnd1, Ccnd2, Ccndbp1, Ccni, Ccnj, Ccnjl, Ccnk, Ccnl2, Ccnt2, Ccp110, Ccpg1, Cct6a, Ccz1, Cd14, Cd19, Cd22, Cd320, Cd40, Cd44, Cd69, Cd70, Cd72, Cd93, Cd99l2, Cda, Cdan1, Cdc14a, Cdc20, Cdc23, Cdc26, Cdc40, Cdc42bpa, Cdc42ep4, Cdc42ep5, Cdc42se2, Cdc45, Cdca5, Cdca7, Cdca7l, Cdh13, Cdhr4, Cdin1, Cdipt, Cdk12, Cdk20, Cdk2ap1, Cdk4, Cdkl3, Cdkn1a, Cdkn1c, Cdkn2a, Cdkn2b, Cdo1, Cdon, Cel, Cela3b, Celf2, Celf3, Celf4, Celf6, Cenpf, Cenpk, Cenpx, Cep131, Cep250, Cep290, Cep44, Cerk, Cers1, Cers6, Ces1a, Ces1c, Cfap43, Cfap54, Cfb, Cflar, Cftr, Chac2, Champ1, Chchd1, Chchd10, Chd1, Chd4, Chfr, Chgb, CHMP4A, Chmp6, Chpf, Chrdl1, Chrdl2, Chrnb1, Chrne, Chrng, Chst6, Chsy1, Chtf8, Chuk, Churc1, Cib2, Cibar2, Cimap2, Cipc, Cisd3, Cish, Cited1, Ckap2, Ckap4, Cklf, Cks1b, Clasp1, Clcn2, Clcn7, Cldn1, Cldn12, Cldn23, Cldn3, Cldn7 (PMID 25181051)
- Clec12b, Clec14a, CLEC2A, Clhc1, Clic4, Clic5, Clip2, Cln5, Cln8, Clock, Clpsl2, Clptm1, Clspn, Clstn1, Cltb, Cmbl, Cmc1, Cmtm3, Cmtm4, Cmtm6, Cmtr1, Cmtr2, Cmya5, Cndp2, Cnih1, Cnnm1, Cnnm3, Cnot7, Cnpy3, Cntfr, Cntln, Cntnap1, Coa5, Cog2, Col15a1, Col16a1, Col17a1, Col18a1, Col1a1, Col3a1, Col4a1, Col5a1, Col5a2, Col6a1, Col6a2, Col6a3, Colgalt1, Commd1, Commd2, Commd3, Commd4, Commd8, Comtd1, Cops8, Cops9, Coq3, Coq8a, Coro1c, Coro7, Cotl1, Cox11, mt-Co3, Cox8a, Cox8b, Cox8c, Cp, Cpeb4, Cplane1, Cpm, Cpne2, Cpt1b, Cptp, Cpz, Cracr2b, Cramp1, Crcp, Crct1, Creb5, Crebbp, Creg1, Crem, Cript, Crlf1, Crlf2, Crmp1, Crot, Crtam, Crtap, Crtc1, Crtc3, Cryab, Cryba4, Crygs, Cryl1, Crym, Csde1, Csf1, Csf2, Csf2ra, Csk, Csnk1d, Csnk1e, Cspg5, Csrnp3, Csrp1, Csrp2, Cst7, Cst9l, Cstf2, Ctag2, Ctbp2, Ctdsp1, Ctla2a, Ctnna2, Ctnna3, Ctnnal1, Ctps1, Ctrc, Ctsa, Ctsc, Ctse, Ctsk, Cttn, Ctu1, Cuedc1, Cul4b, Cux1, Cwc22, Cx3cr1, Cxcl10, Cxcl11, Cxcl16, Cxcl17, Cxcl2, Cxcl6, Cxcl9, Cxxc1, Cxxc5, Cyb561, Cyb5r1, Cyb5r3, Cyba, Cycs, Cyfip2, Cygb, Cyp2d2, Cyp2e1, Cyp46a1, Cyp4a1, CYP4F12 (PMID 25181051)
- Cytl1, Daam2, Dab2ip, Dact2, Dag1, Dalrd3, Dand5, Dap, Dapk3, Dapp1, Dars1, DAZ2, Dazap2, Dbf4, Dbn1, Dbnl, Dbp, Dcaf10, Dcaf12l1, Dcaf7, Dcaf8, Dcakd, Dcbld1, Dchs1, Dck, Dclk1, Dclk3, Dcn, Dcp1a, Dcst1, Dctn6, Dcun1d1, Dcun1d4, Dcx, Dcxr, Ddah1, Ddi2, Ddit4l, Ddn, Ddt, Ddx18, Ddx27, Ddx28, Ddx31, Ddx39b, Ddx3x, Ddx49, Ddx51, Ddx60, Decr1, DEFB123, Dele1, Dennd2d, Dennd6a, Depp1, Dera, Derl3, Dexi, Dffa, Dgat1, Dgcr2, Dgcr8, Dgkd, Dgke, Dgkz, Dguok, Dhcr7, Dhh, Dhrs1, Dhrs11, Dhrs4, Dhrs7, Dhrsx, Dhx57, Dhx9, Diablo, Dip2c, Dipk2a, Diras1, Dkc1, Dld, Dlgap1, Dll3, Dmd, Dmkn, Dmrtc1c1, Dmtf1, Dmwd, Dnaaf10, Dnaaf6, Dnah10, Dnah2, Dnah7, Dnah8, Dnai1, Dnaja2, Dnajb1, Dnajb12, Dnajb2, Dnajb5, Dnajc10, Dnajc14, Dnajc17, Dnajc19, Dnajc8, Dnal4-ps1, Dnd1, Dnlz, Dnm2, Dnmbp, Dnmt3l, Doc2a, Doc2b, Dock7, Dok1, Dpcd, Dph1, Dph6, Dpp8, Dpp9, Dppa3l1, Dpysl2, Dqx1, Drap1, Drgx, Dsel, Dtl, Dtnbp1, Dtx3, Dtx3l, Duox2, Dus3l, Dusp14l1, Dusp16, Dusp2, Dusp26, Dusp3, Dusp5, Dusp8, Dxo, Dydc1, Dync1i1, Dync2h1, Dynll2, Dyrk1a, Dzank1, E2f8, Eaf1, Ears2, Eci3 (PMID 25181051)

Compound: bisphenol A (MeSH C006780)
